MNXR130909: chymase

Reaction: angiotensin I + H2O = alanyl-leucine + angiotensin II
Not balanced or not checked.
Compounds:
- angiotensin I (MNXM10710; chebi:147350), C62H89N17O14, charge 0, SMILES CC[C@H](C)[C@H](NC(=O)[C@H](CC1=CC=C(O)C=C1)NC(=O)[C@@H](NC(=O)[C@H](CCCNC(N)=[NH2+])NC(=O)[C@@H]([NH3+])CC(=O)[O-])C(C)C)C(=O)N[C@@H](CC1=CN=CN1)C(=O)N1CCC[C@H]1C(=O)N[C@@H](CC1=CC=CC=C1)C(=O)N[C@@H](CC1=CNC=N1)C(=O)N[C@@H](CC(C)C)C(=O)[O-]
- H2O (WATER; mnx:WATER), H2O, charge 0, SMILES [H]O[H]
- alanyl-leucine (MNXM1371213; chebi:177395), C9H18N2O3, charge 0, SMILES CC(C)CC(NC(=O)C(C)N)C(=O)O
- angiotensin II (MNXM3036; chebi:58506), C50H71N13O12, charge 0, SMILES CC[C@H](C)[C@H](NC(=O)[C@H](CC1=CC=C(O)C=C1)NC(=O)[C@@H](NC(=O)[C@H](CCCNC(N)=[NH2+])NC(=O)[C@@H]([NH3+])CC(=O)[O-])C(C)C)C(=O)N[C@@H](CC1=CN=CN1)C(=O)N1CCC[C@H]1C(=O)N[C@@H](CC1=CC=CC=C1)C(=O)[O-]
EC numbers: 3.4.21.39 (chymase)

The same reaction in each source database:
- SABIO-RK 11914: H2O + Angiotensin I = Angiotensin II + Ala-Leu
